Relations of Homo sapiens CFAP300 in Comparative Toxicogenomics Database, through Pathway Commons
Gene-to-gene relations here were derived automatically, often by joining two papers through a shared chemical. They need not mean that one gene acts on the other.

CFAP300 has its expression controlled by NOG [PMID 27188386]; TGFB1 [PMID 30165855].
CFAP300 is affected by 17beta-estradiol [PMID 30165855]; 3,4-dichloroaniline [PMID 24172598]; Arsenic [PMID 21291286, 32525701]; benzo[a]pyrene [PMID 27901495]; cannabidiol [PMID 27918106]; dimethyl sulfoxide [PMID 24834073]; diuron [PMID 24172598]; dorsomorphin [PMID 27188386]; fragrance [PMID 24768652]; hydralazine [PMID 17183730]; mercury dibromide [PMID 26272509, 27188386]; methylmercury chloride [PMID 28001369]; phenylmercury acetate [PMID 27188386]; propanal [PMID 26079696]; temozolomide [PMID 31758290]; thimerosal [PMID 27188386]; trichostatin A [PMID 24935251]; tunicamycin [PMID 29453283]; valproic acid [PMID 17183730, 23179753, 24383497, 24935251, 25979313, 26272509 and 2 more]; vorinostat [PMID 27188386].